Regulon: HexR regulon
Organism: Shewanella sp W3-18-1
Source: RegPrecise 3
Regulator type: Transcription factor
Regulation mode: repressor (activator)
Size: 33 genes in 19 operons
Method: comparative genomics reconstruction; positions are relative to the first gene's start codon
Biological process: Central carbohydrate metabolism
Effector: 2-keto-3-deoxy-6-phosphogluconate
Regulator family: RpiR
Regulator locus tag: Sputw3181_2143
Regulog: HexR - Shewanellaceae

Regulated operons:
Operon cdd
  Site: TTGTAACAAAATTACTA at -57 (score 5.1)
  cdd (Sputw3181_2531): cytidine deaminase
Operon adhE
  Site: TTGTAGTTTTATTACAA at -135 (score 5.5)
  adhE (Sputw3181_2214): Alcohol dehydrogenase (EC 1.1.1.1)
Operon gcvT-gcvH-gcvP
  Site: ATGTAAAAAAATTACAT at -176 (score 5.1)
  gcvT (Sputw3181_0730): Aminomethyltransferase (glycine cleavage system T protein) (EC 2.1.2.10)
  gcvH (Sputw3181_0731): Glycine cleavage system H protein
  gcvP (Sputw3181_0732): Glycine dehydrogenase [decarboxylating] (glycine cleavage system P protein) (EC 1.4.4.2)
Operon nqrA-nqrB-nqrC-nqrD-nqrE-nqrF
  Site: TTGTTATAAAACTACAT at -182 (score 5)
  nqrA (Sputw3181_3324): NADH:ubiquinone oxidoreductase, Na translocating, alpha subunit
  nqrB (Sputw3181_3323): NADH:ubiquinone oxidoreductase, Na translocating, hydrophobic membrane protein NqrB
  nqrC (Sputw3181_3322): NADH:ubiquinone oxidoreductase, Na translocating, gamma subunit
  nqrD (Sputw3181_3321): NADH:ubiquinone oxidoreductase, Na translocating, hydrophobic membrane protein NqrD
  nqrE (Sputw3181_3320): NADH:ubiquinone oxidoreductase, Na translocating, hydrophobic membrane protein NqrE
  nqrF (Sputw3181_3319): NADH:ubiquinone oxidoreductase, Na translocating, beta subunit
Operon tal-pgi
  Site: TTGTAATTTTTTTACAT at -103 (score 5.3)
  tal (Sputw3181_3116): transaldolase
  pgi (Sputw3181_3117): Glucose-6-phosphate isomerase (EC 5.3.1.9)
Operon SO1118
  Sites: GTGTAATTTAATTACAT at -176 (score 5.3); TTGTAATAAAACTACAA at -124 (score 5.5)
  SO1118 (Sputw3181_3220): hypothetical protein
Operon nupC
  Site: TTGAAATTAAACTCCAA at -125 (score 4.4)
  nupC (Sputw3181_1187): nucleoside transporter, NupC family
Operon deoA-deoB-deoD
  Site: TTGTAATATTGCTACAG at -86 (score 4.9)
  deoA (Sputw3181_1190): Thymidine phosphorylase (EC 2.4.2.4)
  deoB (Sputw3181_1191): Phosphopentomutase (EC 5.4.2.7)
  deoD (Sputw3181_1192): Purine nucleoside phosphorylase (EC 2.4.2.1)
Operon phk
  Site: TTGTAATAAAACTACAA at -73 (score 5.5)
  phk (Sputw3181_3114): Xylulose-5-phosphate phosphoketolase (EC 4.1.2.9)
Operon gapB
  Site: TTCTAATAAAATTACAT at -181 (score 5.2)
  gapB (Sputw3181_2117): NADPH-dependent glyceraldehyde-3-phosphate dehydrogenase (EC 1.2.1.13)
Operon aceB-aceA
  Site: ATGTTTTTTAATTACGT at -282 (score 4)
  aceB (Sputw3181_2866): Malate synthase (EC 2.3.3.9)
  aceA (Sputw3181_2865): Isocitrate lyase (EC 4.1.3.1)
Operon mcp1
  Site: ATGTAACTTTATTACCA at -78 (score 4.8)
  mcp1 (Sputw3181_3885): methyl-accepting chemotaxis protein
Operon adhB
  Site: TGGTAGTTTAGTAACAA at -59 (score 4.4)
  adhB (Sputw3181_2860): alcohol dehydrogenase II
Operon gnd
  Site: TGGTAATTAAGTTACAA at -82 (score 5)
  gnd (Sputw3181_2302): 6-phosphogluconate dehydrogenase, decarboxylating (EC 1.1.1.44)
Operon gapA2
  Site: TGGTAATTTTACTACCA at -49 (score 4.6)
  gapA2 (Sputw3181_2119): glyceraldehyde-3-phosphate dehydrogenase, type I
Operon hexR
  Site: TTGTAATATAACAACAG at -249 (score 5)
  hexR (Sputw3181_2143): Central carbohydrate metabolism transcription regulator HexR, RpiR family
Operon zwf-pgl-edd-eda
  Site: CTGTTGTTATATTACAA at -78 (score 5)
  zwf (Sputw3181_2142): Glucose-6-phosphate 1-dehydrogenase (EC 1.1.1.49)
  pgl (Sputw3181_2141): 6-phosphogluconolactonase (EC 3.1.1.31), eukaryotic type
  edd (Sputw3181_2140): Phosphogluconate dehydratase (EC 4.2.1.12)
  eda (Sputw3181_2139): 2-dehydro-3-deoxyphosphogluconate aldolase (EC 4.1.2.14)
Operon pykA
  Site: TTGTAACTTTACTACAT at -75 (score 5)
  pykA (Sputw3181_2144): Pyruvate kinase (EC 2.7.1.40)
Operon ppsA
  Site: TAGTAATAAAATTACAA at -112 (score 5.5)
  ppsA (Sputw3181_1765): Phosphoenolpyruvate synthase (EC 2.7.9.2)
